Organism: Mus musculus
Source: CORUM
Purification: coimmunoprecipitation;  molecular sieving
Reference: PMID 15102850

Subunits (8):
- Bloc1s1 (biogenesis of lysosomal organelles complex-1, subunit 1): Biogenesis of lysosome-related organelles complex 1 subunit 1 
- Bloc1s2 (biogenesis of lysosomal organelles complex-1, subunit 2): Biogenesis of lysosome-related organelles complex 1 subunit 2 
- Bloc1s3 (biogenesis of lysosomal organelles complex-1, subunit 3): Biogenesis of lysosome-related organelles complex 1 subunit 3 
- Bloc1s4 (biogenesis of lysosomal organelles complex-1, subunit 4, cappuccino): Biogenesis of lysosome-related organelles complex 1 subunit 4 
- Bloc1s5 (biogenesis of lysosomal organelles complex-1, subunit 5, muted): Biogenesis of lysosome-related organelles complex 1 subunit 5
- Bloc1s6 (biogenesis of lysosomal organelles complex-1, subunit 6, pallidin): Biogenesis of lysosome-related organelles complex 1 subunit 6
- Dtnbp1 (dystrobrevin binding protein 1): Dysbindin 
- Snapin (SNAP-associated protein): SNARE-associated protein Snapin

Complex: BLOC-1 (biogenesis of lysosome-related organelles complex 1)
The authors identified Snapin, BLOS1, BLOS2, and BLOS3 as subunits of BLOC-1 and found that the HPS mouse model strain, reduced pigmentation, carries a nonsense mutation in BLOS3. The genes encoding these proteins may underlie the pathogenesis of novel forms of HPS in patients having no detectable mutation in any of the genes that cause HPS types 1-7.
Functions: endosome organization; lysosome organization; vacuole organization
Disease: PLDN, MUTED, CNO and DTNBP1 are involved in Hermansky-Pudlak syndrome (HPS), a genetic disorder characterized by hypopigmentation and platelet storage pool deficiency.
